PTI1 (SGD:S000003388)
Organism: Saccharomyces cerevisiae S288C
Type: Gene Ontology causal activity model

Annotated activities:
- PTI1 acts in termination of RNA polymerase II transcription, exosome-dependent [mutant phenotype: PMID 12773397]
- PTI1 acts in sno(s)RNA 3'-end processing [mutant phenotype: PMID 12773397]
- PTI1 acts in mRNA processing [mutant phenotype: PMID 12504017]
Other statements:
- PTI1 (contributes to RNA binding) [curator inference: PMID 12819204]
- PTI1 (located in cytosol) [direct assay: PMID 22932476]
- PTI1 (located in nucleus) [high throughput direct assay: PMID 24390141]
- PTI1 (part of mRNA cleavage and polyadenylation specificity factor complex) [direct assay: PMID 12819204]